One subsystem of Nogales2020 - Genome-scale metabolic network of Pseudomonas putida (iJN1462) (BioModels BIOMD0000001093), a genome-scale metabolic model of Pseudomonas putida: 12 reactions and 16 genes.
The model assigns no subsystems; reactions are grouped by the KEGG pathway of their KEGG reaction, so a group may be only a fragment of its pathway.

- D-Fructose 1,6-bisphosphate <-> Dihydroxyacetone phosphate + Glyceraldehyde 3-phosphate in the cytosol. Fructose-bisphosphate aldolase (EC 4.1.2.13), encoded by fba [PP_4960].
- Dihydroxyacetone phosphate <-> Glyceraldehyde 3-phosphate in the cytosol. Triose-phosphate isomerase (EC 5.3.1.1), encoded by tpiA [PP_4715].
- Glyceraldehyde 3-phosphate + NAD+ + Phosphate <-> 3-Phospho-D-glyceroyl phosphate + H+ + NADH in the cytosol. Glyceraldehyde-3-phosphate dehydrogenase (EC 1.2.1.12, 1.2.1.59), encoded by gapA [PP_1009] or gapB [PP_2149].
- 3-Phospho-D-glycerate + ATP <-> 3-Phospho-D-glyceroyl phosphate + ADP in the cytosol. Phosphoglycerate kinase (EC 2.7.2.3), encoded by pgk [PP_4963].
- 3-Phospho-D-glyceroyl phosphate + H+ + NADPH <-> Glyceraldehyde 3-phosphate + NADP+ + Phosphate in the cytosol. Glyceraldehyde-3-phosphate dehydrogenase (NAD(P)+) (phosphorylating) (EC 1.2.1.13, 1.2.1.59), encoded by PP_0665 or PP_3443.
- L-Malate + NAD+ <-> H+ + NADH + Oxaloacetate in the cytosol. Malate dehydrogenase (EC 1.1.1.37, 1.1.1.299), encoded by mdh [PP_0654].
- ATP + Oxaloacetate -> ADP + CO2 + Phosphoenolpyruvate in the cytosol. Phosphoenolpyruvate carboxykinase (EC 4.1.1.49), encoded by PP_0253.
- CO2 + H2O + Phosphoenolpyruvate -> H+ + Oxaloacetate + Phosphate in the cytosol. Phosphoenolpyruvate carboxylase (EC 4.1.1.31), encoded by ppc [PP_1505].
- 2-Oxoglutarate + L-Aspartate <-> L-Glutamate + Oxaloacetate in the cytosol. Aspartate transaminase (EC 2.6.1.1), encoded by aruH [PP_3721] or tyrB [PP_1972].
- 2-Oxoglutarate + L-Alanine <-> L-Glutamate + Pyruvate in the cytosol. L-alanine transaminase (EC 2.6.1.2), encoded by alaA [PP_1872] or alaC [PP_0817].
- L-Malate + NADP+ -> CO2 + NADPH + Pyruvate in the cytosol. Malic enzyme (NADP) (EC 1.1.1.40), encoded by maeB [PP_5085].
- D-Ribulose 5-phosphate <-> D-Xylulose 5-phosphate in the cytosol. Ribulose 5-phosphate 3-epimerase (EC 5.1.3.1), encoded by rpe [PP_0415].

Subsystem: Carbon fixation in photosynthetic organisms